Interactions of KEGG pathways for differentially expressed genes in different stages of PAD
Peripheral arterial occlusive disease: Global gene expression analyses suggest a major role for immune and inflammatory responses. Shijun Fu, et al. BMC Genomics. 2008;9:369-369. PMC2529314, F7

Interactions of KEGG pathways for differentially expressed genes in different stages of PAD. Pathways are enriched in intermediate lesions (A) and advanced lesions (B), respectively. Many genes involved in one pathway could also be involved in another pathway. A, B. Networking displayed the interaction of pathways in intermediate lesions and advanced lesions, respectively.

Candidate Homo sapiens genes, from OCR of the figure and alias matching: APP, BCR, FER
Candidate Mus musculus genes, from OCR of the figure and alias matching: Ltp, fa, App, Bcr, Fer
